Organism: Pseudomonas fluorescens (strain ATCC BAA-477 / NRRL B-23932 / Pf-5)

Sub-pathway: (R)-pantoate from 3-methyl-2-oxobutanoate
Step 1 of 2: 3-methyl-2-oxobutanoate hydroxymethyltransferase 1, gene panB1 (PFL_5227), UniProt Q4K629, EC 2.1.2.11
  (6R)-5,10-methylene-5,6,7,8-tetrahydrofolate + 3-methyl-2-oxobutanoate + H2O = 2-dehydropantoate + (6S)-5,6,7,8-tetrahydrofolate [RHEA:11824]
  Cofactors: Mg(2+)
  Location: Cytoplasm
  Evidence for the pathway: by sequence model
Step 1 of 2: 3-methyl-2-oxobutanoate hydroxymethyltransferase 2, gene panB2 (PFL_5277), UniProt Q4K5Y4, EC 2.1.2.11
  (6R)-5,10-methylene-5,6,7,8-tetrahydrofolate + 3-methyl-2-oxobutanoate + H2O = 2-dehydropantoate + (6S)-5,6,7,8-tetrahydrofolate [RHEA:11824]
  Cofactors: Mg(2+)
  Location: Cytoplasm
  Evidence for the pathway: by sequence model

Sub-pathway: (R)-pantothenate from (R)-pantoate and beta-alanine
Step 1 of 1: Pantothenate synthetase, gene panC (PFL_5278), UniProt Q4K5Y3, EC 6.3.2.1
  (R)-pantoate + beta-alanine + ATP = (R)-pantothenate + AMP + diphosphate + H(+) [RHEA:10912]
  Location: Cytoplasm
  Function: Catalyzes the condensation of pantoate with beta-alanine in an ATP-dependent reaction via a pantoyl-adenylate intermediate.
  Evidence for the pathway: by sequence model

Pathway: (R)-pantothenate biosynthesis (cofactor biosynthesis) in Pseudomonas fluorescens (strain ATCC BAA-477 / NRRL B-23932 / Pf-5).
